# AHCY deficiency
KEGG variant 191v1, Homo sapiens
Type: Loss of function
Gene: AHCY  adenosylhomocysteinase

Variations
- mutations; OmimVar: 180960

Networks
- Methionine metabolism (nt06030)

Diseases
- Hypermethioninemia (H00184)

References
- Baric I et al. S-adenosylhomocysteine hydrolase deficiency in a human: a genetic disorder of methionine metabolism. Proc Natl Acad Sci U S A 101:4234-9 (2004) doi:10.1073/pnas.0400658101
